Organism: Escherichia coli K-12 MG1655
Location: Cell inner membrane; Peripheral membrane protein
General function: Involved in hydrogen ion transporting ATP synthase activity, rotational mechanism
Specific function: Produces ATP from ADP in the presence of a proton gradient across the membrane

Reactions
Adenosine diphosphate + Phosphate + 4 Hydrogen ion + ADP <=> Water + 3 Hydrogen ion + Adenosine triphosphate

Pathways
Oxidative phosphorylation (PW000919); purine nucleotides de novo biosynthesis (PW000910); purine nucleotides de novo biosynthesis 1435709748 (PW000960); purine nucleotides de novo biosynthesis 2 (PW002033)

Metabolites
Adenosine triphosphate; ADP; Hydrogen ion; Phosphate; Water

Gene Ontology
Component: macromolecular complex; protein complex; proton-transporting ATP synthase complex, catalytic core F(1); proton-transporting two-sector ATPase complex, catalytic domain
Function: cation transmembrane transporter activity; hydrogen ion transmembrane transporter activity; hydrogen ion transporting ATP synthase activity, rotational mechanism; inorganic cation transmembrane transporter activity; ion transmembrane transporter activity; monovalent inorganic cation transmembrane transporter activity; proton-transporting ATPase activity, rotational mechanism; substrate-specific transmembrane transporter activity; transmembrane transporter activity; transporter activity
Process: ATP biosynthetic process; ATP synthesis coupled proton transport; cellular nitrogen compound metabolic process; metabolic process; nitrogen compound metabolic process; nucleobase, nucleoside and nucleotide metabolic process; nucleobase, nucleoside, nucleotide and nucleic acid metabolic process; nucleoside phosphate metabolic process; nucleotide metabolic process; purine nucleoside triphosphate biosynthetic process; purine nucleotide biosynthetic process; purine nucleotide metabolic process; purine ribonucleoside triphosphate biosynthetic process

References
PMID 9278503, PMID 7686882, PMID 16738553, PMID 6301339, PMID 6285901, PMID 6272217, PMID 16079137, PMID 9331422, PMID 6395859, PMID 9868784, PMID 9756905, PMID 7583669

Protein: ATP synthase epsilon chain (atpC, b3731, UniProt P0A6E6); also called ATP synthase F1 sector epsilon subunit, F-ATPase epsilon subunit